A KEGG ortholog group

Functional classification
KEGG Orthology (KO) > Brite Hierarchies > Protein families: genetic information processing > Membrane trafficking
Membrane trafficking > Endoplasmic reticulum (ER) - Golgi transport > Forward pathways > Rab associated proteins

Name of this ortholog: PRA1 family protein 1
KEGG ortholog K20359
Symbol: RABAC1, PRAF1

Genes in model organisms
Homo sapiens (human): RABAC1
Mus musculus (house mouse): Rabac1
Drosophila melanogaster (fruit fly): CG1418
Saccharomyces cerevisiae (budding yeast): YIP3
Arabidopsis thaliana (thale cress): MPI7, PRA1.E, PRA1.F1, PRA7, PRA1.G1, PRA1.B4, PRA1.B2, PRA1.F4, PRA8, PRA1.B1, AT4G00005, PRA1.C, PRA1.B5, PRA1.B3, PRA1.B6, PRA1.G2
Rattus norvegicus (rat): Rabac1
Danio rerio (zebrafish): rabac1
Schizosaccharomyces pombe (fission yeast): yip3
Oryza sativa japonica (Japanese rice): 107277179, 4327326, 4334064, 4334436, 4339088, 4351274

Cross-references
TC: 9.A.49.1

References
Bucci C et al. Interaction cloning and characterization of the cDNA encoding the human prenylated rab acceptor (PRA1). Biochem Biophys Res Commun 258:657-62 (1999) PMID:10329441
